Imam2011_RhodobacterSphaeroides_MetabolicNetwork (BioModels MODEL1106220000): Nitrogen metabolism
Organism: Cereibacter sphaeroides
12 reactions and 16 genes.

1. carbonic anhydrase (RXN0496)
   HCO3- + H ⇌ CO2 + H2O  (cytosol)
   Genes: RSP_1377

2. acetamidase/formamidase (RXN0497)
   Formamide + H2O → Formate + NH3  (cytosol)
   Genes: RSP_3508

3. D-amino acid dehydrogenase (RXN0498)
   D-Phenylalanine + H2O + FAD → Phenylpyruvate + NH3 + FADH2  (cytosol)
   Genes: RSP_2316 or RSP_3113

4. nitric oxide reductase (RXN0501)
   NADH + H + 2 Nitricoxide → Nitrousoxide + NAD + H2O  (cytosol)
   Genes: RSP_0321 and RSP_0322 and RSP_0323 and RSP_0324

5. nitrogenase molybdenum-iron protein (RXN0503)
   16 ATP + Nitrogen + 4 Reducedferredoxin + 16 H2O → 16 Orthophosphate + 16 ADP + 4 Oxidizedferredoxin + 2 NH3 + Hydrogen + 6 H  (cytosol)
   Genes: RSP_0539 and RSP_0540 and RSP_0541

6. nitrogenase molybdenum-iron protein beta chain (RXN0505)
   Acetylene + Reducedferredoxin + H + ATP + H2O ⇌ Ethylene + Oxidizedferredoxin + ADP + Orthophosphate  (cytosol)
   Genes: RSP_0539 and RSP_0540 and RSP_0541

7. NADPH-ferredoxin reductase (RXN0510)
   Reducedferredoxin + NADP + H ⇌ Oxidizedferredoxin + NADPH  (cytosol)
   Genes: RSP_1939

8. RXN0511
   Reducedferredoxin + NAD + H ⇌ Oxidizedferredoxin + NADH  (cytosol)
   Genes: RSP_0900 or RSP_2793

9. amidase (RXN0504)
   Acetamide + H2O → Acetate + NH3  (cytosol)
   Genes: RSP_3526 or RSP_3253

10. nitrogenase molybdenum-iron protein beta chain (RXN0506)
   2 ATP + Reducedferredoxin + 2 H2O → 2 Orthophosphate + 2 ADP + Oxidizedferredoxin + Hydrogen  (cytosol)
   Genes: RSP_0539 and RSP_0540 and RSP_0541

11. nitrogenase molybdenum-iron protein beta chain (RXN0507)
   16 ATP + Reducedferredoxin + 16 H2O → 16 Orthophosphate + 16 ADP + Oxidizedferredoxin + Hydrogen + 14 H  (cytosol)
   Genes: RSP_0539 and RSP_0540 and RSP_0541

12. nitrogenase molybdenum-iron protein beta chain (RXN0509)
   ATP + Reducedferredoxin + H2O + H → Orthophosphate + ADP + Oxidizedferredoxin + Hydrogen  (cytosol)
   Genes: RSP_0539 and RSP_0540 and RSP_0541

Genes: RSP_1377, RSP_3508, RSP_2316, RSP_3113, RSP_0321, RSP_0322, RSP_0323, RSP_0324, RSP_0539, RSP_0540, RSP_0541, RSP_3526, RSP_3253, RSP_1939, RSP_0900, RSP_2793